MNXR106820: (2S)-alpha-leucine 2,3-aminomutase

Reaction: L-leucine (MNXM1106761) = (3R)-beta-leucine (MNXM2297)
Mass and charge balanced.
Compounds:
- L-leucine (MNXM1106761; chebi:57427), C6H13NO2, charge 0, SMILES CC(C)C[C@H]([NH3+])C(=O)[O-]
- (3R)-beta-leucine (MNXM2297; chebi:57428), C6H13NO2, charge 0, SMILES CC(C)[C@H]([NH3+])CC(=O)[O-]
EC numbers: 5.4.3.7 (leucine 2,3-aminomutase)

The same reaction in each source database:
- KEGG R01091 ((2S)-alpha-leucine 2,3-aminomutase): L-Leucine <=> (3R)-beta-Leucine
- MetaCyc LEUCINE-23-AMINOMUTASE-RXN: L-leucine <=> (3R)-beta-leucine
- Rhea 10284: L-leucine = (3R)-beta-leucine
- ModelSEED rxn00807 ((2S)-alpha-leucine 2,3-aminomutase; (2S)-alpha-Leucine 2,3-aminomutase; R01091; leucine 2,3-aminomutase): L-Leucine = L-beta-Leucine
